Relations of Homo sapiens ST3GAL2 in Recon X, through Pathway Commons
These relations were computed from reaction records, so a cited paper may support only one of the underlying steps.

ST3GAL2 catalyses a step that follows the step catalysed by B4GALT1 [PMID 1903938, 3094506, 3144273, 7901202, 8027041, 8288606 and 6 more]; B4GALT5 [PMID 1903938, 3094506, 3144273, 7901202, 8027041, 8288606 and 6 more]; GCNT1 [PMID 7901202, 8027041, 8288606, 8920913, 9915862, 10504389 and 1 more]; GCNT3 [PMID 7901202, 8027041, 8288606, 8920913, 9915862, 10504389 and 1 more]; GCNT4 [PMID 7901202, 8027041, 8288606, 8920913, 9915862, 10504389 and 1 more]; SLC35A1 [PMID 7901202, 8027041, 8288606, 8333853, 8611500, 8920913 and 11 more].
ST3GAL2 catalyses a step that precedes the step catalysed by B3GNT2 [PMID 7901202, 8027041, 8288606, 8920913, 9405606, 10504389 and 6 more]; B3GNT3 [PMID 7901202, 8027041, 8288606, 8920913, 9405606, 10504389 and 6 more]; B3GNT4 [PMID 7901202, 8027041, 8288606, 8920913, 9405606, 10504389 and 6 more]; B3GNT7 [PMID 7901202, 8027041, 8288606, 8920913, 9405606, 10504389 and 6 more]; B3GNT8 [PMID 7901202, 8027041, 8288606, 8920913, 9405606, 10504389 and 6 more]; B3GNTL1 [PMID 7901202, 8027041, 8288606, 8920913, 9405606, 10504389 and 6 more]; B4GALT1 [PMID 1903938, 3094506, 3144273, 7901202, 8027041, 8288606 and 5 more]; B4GALT5 [PMID 1903938, 3094506, 3144273, 7901202, 8027041, 8288606 and 5 more]; B4GAT1 [PMID 7901202, 8027041, 8288606, 8920913, 9405606, 10504389 and 6 more]; CHPT1 [PMID 7901202, 8027041, 8288606, 8920913, 9266697, 10191259 and 2 more]; SLC35A1 [PMID 7901202, 8027041, 8288606, 8333853, 8611500, 8920913 and 11 more]; ST6GALNAC2 [PMID 9266697]; ST6GALNAC3 [PMID 9266697]; ST6GALNAC5 [PMID 9266697]; ST6GALNAC6 [PMID 9266697]; ST8SIA1 [PMID 8706663, 8920913, 9199191, 9266697]; ST8SIA5 [PMID 9199191, 9266697].
ST3GAL2 controls consumption of CMP-N-acetyl-beta-neuraminate(2-) [PMID 7901202, 8027041, 8288606, 8333853, 8611500, 8920913 and 9 more]; alpha-N-acetylneuraminosyl-(2->3)-[beta-D-galactosyl-(1->3)-N-acetyl-beta-D-galactosaminyl-(1->4)]-beta-D-galactosyl-(1->4)-beta-D-glucosyl-(1<->1')-N-acylsphingosine [PMID 8920913, 9266697]; beta-D-Gal-(1->3)-beta-D-GalNAc-(1->4)-[alpha-Neu5Ac-(2->8)-alpha-Neu5Ac-(2->3)]-beta-D-Gal-(1->4)-beta-D-Glc-(1<->1')-Cer [PMID 9266697]; beta-D-Galp-(1->3)-beta-D-GalpNAc-(1->3)-alpha-D-Galp-(1->4)-beta-D-Galp-(1->4)-beta-D-Glcp-(1<->1')-Cer [PMID 9266697, 12716912]; beta-D-galactosyl-1,3-(N-acetyl-beta-D-glucosaminyl-1,6)-N-acetyl-D-galactosaminyl group [PMID 7901202, 8027041, 8288606, 8920913, 10504389]; gibberellin A1(1-) [PMID 9266697].
ST3GAL2 controls production of alpha-N-acetylneuraminosyl-(2->3)-beta-D-galactosyl-(1->3)-N-acetyl-beta-D-galactosaminyl-(1->4)-[alpha-N-acetylneuraminosyl-(2->3)]-beta-D-galactosyl-(1->4)-beta-D-glucosyl-(1<->1')-N-acylsphingosine(2-) [PMID 9266697]; alpha-Neu5Ac-(2->3)-beta-D-Gal-(1->3)-beta-D-GalNAc-(1->4)-[alpha-Neu5Ac-(2->8)-alpha-Neu5Ac-(2->3)]-beta-D-Gal-(1->4)-beta-D-Glc-(1<->1')-Cer [PMID 9266697]; alpha-Neu5Ac-(2->3)-beta-D-Gal-(1->3)-beta-D-GalNAc-(1->4)-beta-D-Gal-(1->4)-beta-D-Glc-(1<->1')-Cer [PMID 9266697]; cytidine 5'-monophosphate(2-) [PMID 7901202, 8027041, 8288606, 8333853, 8611500, 8920913 and 8 more].